MNXR137219: 3-hydroxyacyl-[acyl-carrier-protein] dehydrase

Reaction: 3-hydroxytetradecanoyl-acp (MNXM10040) = (2E)-Tetradecenoyl-[acp] (MNXM728724) + H2O (WATER)
Not balanced or not checked.
Compounds:
- 3-hydroxytetradecanoyl-acp (MNXM10040; seedM:cpd16859)
- (2E)-Tetradecenoyl-[acp] (MNXM728724; seedM:cpd11467)
- H2O (WATER; mnx:WATER), H2O, charge 0, SMILES [H]O[H]

The same reaction in each source database:
- ModelSEED rxn12934 (3-hydroxyacyl-[acyl-carrier-protein] dehydrase; 3-hydroxyacyl-thioester dehydratase; FAS1_6_1): 3-hydroxytetradecanoyl-acp = H2O + (2E)-Tetradecenoyl-[acp]
- ModelSEED rxn30139 (3-hydroxyacyl-thioester dehydratase; 3-hydroxyacyl-[acyl-carrier-protein] dehydrase; HTD2_6): 3-hydroxytetradecanoyl-acp = H2O + (2E)-Tetradecenoyl-[acp]
